Caption: Schematic representation of the metabolic pathway for 3-HP biosynthesis from glucose and malonate. The genes and proteins in brown color indicate overexpressed enzyme, and in blue color indicate gene repression by CRISPRi. SmatPQM, TRAP-type malonic acid transporter; MatB, malonyl-CoA synthetase; MCR: malonyl-CoA reductase; ACC, acetyl-CoA carboxylase; FabD, malonyl-CoA: acyl carrier protein transacylase; FabB, β-ketoacyl-acyl carrier protein synthase I; FabF, β-ketoacyl-acyl carrier protein synthase Ⅱ
Paper: Systematic engineering of Escherichia coli for biosynthesis of 3-hydroxypropionic acid from glucose and malonate. Yingying Wang, et al. BMC Biotechnol. 2026;26(NA). PMC13134296, F1
Pathway figure: Metabolic pathway for 3-HP biosynthesis from glucose and malonate
